Bysl (MGI:MGI:1858419)
Organism: Mus musculus
Type: Gene Ontology causal activity model

Annotated activities:
- Bysl acts causally upstream of or within cell population proliferation (acts on population of embryonic stem cell) [mutant phenotype: PMID 17242206]
- Bysl acts causally upstream of or within maturation of SSU-rRNA from tricistronic rRNA transcript (SSU-rRNA, 5.8S rRNA, LSU-rRNA) [mutant phenotype: PMID 17242206]
- Bysl acts causally upstream of or within blastocyst formation (results in formation of anatomical entity compacted morula) [mutant phenotype: PMID 17242206]
- Bysl acts causally upstream of or within trophectodermal cell differentiation (occurs in compacted morula) [mutant phenotype: PMID 17242206]
- Bysl acts causally upstream of or within in utero embryonic development [mutant phenotype: PMID 17055491]
Other statements:
- Bysl (located in apical part of cell (part of endometrium luminal epithelium; part of epithelial cell)) [direct assay: PMID 17055491]
- Bysl (located in cytoplasm (part of uterus; part of glandular secretory epithelial cell)) [direct assay: PMID 17055491]
- Bysl (located in nucleolus (part of 4-8 cell stage embryo)) [direct assay: PMID 17242206]
- Bysl (located in nucleolus (part of compacted morula)) [direct assay: PMID 17242206]
- Bysl (located in nucleolus) [direct assay: PMID 17055491]